Organism: Homo sapiens
Assembly: Heterotrimer

Components:
the complex U6 small nuclear ribonucleoprotein complex (CPX-26415), 1 copy
the complex U4 small nuclear ribonucleoprotein complex (CPX-26417), 1 copy
PRPF31 (U4/U6 small nuclear ribonucleoprotein Prp31, UniProt Q8WWY3), 1 copy

All protein subunits: LSM2, LSM3, LSM4, LSM5, LSM6, LSM7, LSM8, PRPF3, PRPF31, PRPF4, SART3, SNRPB, SNRPD1, SNRPD2, SNRPD3, SNRPE, SNRPF, SNRPG, SNU13
Evidence: biological system reconstruction evidence based on inference from background scientific knowledge used in manual assertion (ECO:0005547)
References: PMID 29367453, PMID 21516107, PMID 17412961, PMID 30315277, PMID 30975767, PMID 12032085, PMID 38467877

Complex: U4/U6 small nuclear ribonucleoprotein complex
Complex Portal accession: CPX-26418
Also called: U4/U6 snRNP complex

Small RNA (snRNA) containing complex that is involved in mRNA splicing as part of the spliceosome. U4/6 snRNP complex, an intermediate in the assembly of the spliceosome.The spliceosome executes pre-mRNA splicing through a highly dynamic series of compositional and conformational transitions encompassing assembly, activation, catalysis and disassembly. Spliceosome stages are characterized as E, A, B and remodelling of the pre-catalytic spliceosome (B complex) into the activated spliceosome (Bact complex) and subsequently, the catalytically activated spliceosome (B* complex) to carry out two RNA-catalysed transesterification reactions that lead to intron removal and splicing together of the flanking exon sequences. PRP24 (P49960) functions as a snRNP recycling factor to re-anneal U4 and U6 snRNAs in Saccharomyces cerevisiae (CPX-24). SART3 (Q15020) the PRP24 orthologue in humans, is thought to associate with U6 and U4/U6 snRN during the recycling phase of the spliceosome cycle but it dissociates during the formation of the U4/U6.U5 tri-complex.

Properties: Ribonucleoprotein complex that contains the extensively base paired snRNAs U4 and U6, a U4-associated heptameric ring of Sm proteins, a U6-associated heptameric ring with Lsm2-8 proteins, as well as several proteins that are unique to the U4 snRNP or U6 snRNPs. Some of these proteins remain associated with the U4/U6 snRNA while the U4 snRNP is free or assembled into a series of spliceosomal complexes.

Gene Ontology: U4/U6 snRNP (GO:0071001); mRNA splicing, via spliceosome (GO:0000398); spliceosomal complex (GO:0005681)